Enzyme: 7-carboxy-7-deazaguanine synthase
EC 4.3.99.3
Class: Lyases > Carbon-nitrogen lyases > Other carbon-nitrogen lyases
Systematic name: 6-carboxy-5,6,7,8-tetrahydropterin ammonia-lyase
Also called: 7-carboxy-7-carbaguanine synthase; queE (gene name)

Reaction
6-carboxy-5,6,7,8-tetrahydropterin = 7-carboxy-7-carbaguanine + NH3

Reactions in KEGG
6-Carboxy-5,6,7,8-tetrahydropterin <=> 7-Carboxy-7-carbaguanine + Ammonia (R10002)

Substrates
6-carboxy-5,6,7,8-tetrahydropterin

Products
7-carboxy-7-carbaguanine; NH3

Pathways
Folate biosynthesis (map00790)
Metabolic pathways (map01100)

Comment
Requires Mg2+. The enzyme is a member of the superfamily of S-adenosyl-L-methionine-dependent radical (radical AdoMet) enzymes. Binds a [4Fe-4S] cluster that is coordinated by 3 cysteines and an exchangeable S-adenosyl-L-methionine molecule. The S-adenosyl-L-methionine is catalytic as it is regenerated at the end of the reaction. The reaction is part of the biosynthesis pathway of queuosine.

Orthologs
7-carboxy-7-deazaguanine synthase (queE, K10026): E. coli queE

History
EC 4.3.99.3 created 2012

References
McCarty RM et al. The deazapurine biosynthetic pathway revealed: in vitro enzymatic synthesis of PreQ(0) from guanosine 5'-triphosphate in four steps. Biochemistry 48:3847-52 (2009) PMID:19354300
McCarty RM et al. Spectroscopic, steady-state kinetic, and mechanistic characterization of the radical SAM enzyme QueE, which catalyzes a complex cyclization reaction in the biosynthesis of 7-deazapurines. Biochemistry 52:188-98 (2013) PMID:23194065
